Minar2, Notch2 mouse PMID:32954300
GO-CAM causal activity model. Organism: Mus musculus.

Activities:
1. activity of Minar2 [PMID 32954300]
   occurs in: dopaminergic neuron [PMID 32954300]
   is causally upstream of or within neuron apoptotic process [PMID 32954300]

2. activity of Minar2 [PMID 32954300]
   occurs in: midbrain [PMID 32954300]

3. activity of Minar2 [PMID 32954300]
   occurs in: endoplasmic reticulum [PMID 32954300]

4. activity of Minar2 [PMID 32954300]
   is causally upstream of or within locomotory behavior [PMID 32954300]

5. activity of Minar2 [PMID 32954300]
   is causally upstream of or within exploration behavior [PMID 32954300]

6. activity of Minar2 [PMID 32954300]
   is causally upstream of or within walking behavior [PMID 32954300]

7. activity of Minar2 [PMID 32954300]
   is causally upstream of or within gene expression [PMID 32954300]

8. protein binding, enabled by Minar2 [PMID 32954300]

9. protein binding, enabled by Notch2 [PMID 32954300]

Gene products: Minar2, Notch2